prenyl-diphosphatase
Rhea reaction RHEA:21496

Enzyme classification: EC 3.1.7.1, prenyl-diphosphatase
Equation: dimethylallyl diphosphate + H2O = prenol + diphosphate
Left side:
- dimethylallyl diphosphate [prenyl diphosphate(3−)]: CHEBI:57623; formula C5H9O7P2, charge -3; SMILES CC(C)=CCOP(=O)([O-])OP(=O)([O-])[O-]
- H2O [water]: CHEBI:15377; formula H2O, charge 0; SMILES O
Right side:
- prenol: CHEBI:16019; formula C5H10O, charge 0; SMILES CC(C)=CCO
- diphosphate [diphosphate(3−)]: CHEBI:33019; formula HO7P2, charge -3; SMILES O=P([O-])([O-])OP(=O)([O-])O
Reaction SMILES (left to right): CC(C)=CCOP(=O)([O-])OP(=O)([O-])[O-].[H]O[H]>>CC(C)=CCO.O=P([O-])([O-])OP(=O)([O-])O
Status: approved, chemically balanced.
Gene Ontology function: GO:0050210 prenyl-diphosphatase activity
Cross-references: MetaCyc PRENYL-PYROPHOSPHATASE-RXN; KEGG R03541

Literature: PMID:4288361
